Pathway figure: Discovery and characterization of T9AH, T7AT, and two T1BHs
Paper: Multiplexed perturbation of yew reveals cryptic proteins that enable a total biosynthesis of baccatin III and Taxol precursors. Conor James McClune, et al. bioRxiv. 2024 Nov 16;NA(NA). PMC11580873, F4
Automatic matches of the figure's words to Homo sapiens gene names (unchecked): TNFRSF11A, SLC29A1, AADAC, FBXW4, LINC01672, POLL, ADCY1, ADCY2, ADCY3, ADCY4, ADCY5, ADCY6, ADCY7, ADCY8, ADCY9, ADCY10

Caption: (a) Heat map showing the ranks of new T9αH and T1βHs and other Taxol biosynthetic genes in the three modules. T9αH-725A is the T9αH independently reported by other groups.8-10 (b) Proposed biosynthetic pathway from 4, the latest intermediate we reported recently,13 to taxusin (6) and the corresponding extracted ion chromatograms (EICs) of products 4-6 when the indicated sets of genes were expressed in N. benthamiana leaves. Blue shade highlights the biosynthetic pathway toward Taxol, which only involves 4 and 5. (c) Proposed biosynthetic pathway from 5 to baccatin VI (11-Bz) and the corresponding EICs of intermediates when the indicated sets of genes were expressed in N. benthamiana leaves. Blue shade highlights the biosynthetic pathway toward Taxol. Structures of 5, 7-Ac, 7-Bz, 8-Ac, 8-Bz, 9-Ac, 9-Bz, 10-Ac, 10-Bz, 11-Ac are proposed based on functions of enzymes previously characterized (TAT, TAX19, T2αH, TBT, T7βH, and TOT) and described in this study (T9αH-750C, T7AT, and T1βH). TAX19 are used to generate known 13-O-acetylated products, including taxusin (6) and baccatin VI (11-Bz), for structural analysis. (d) EICs of expected products when the pathway to 6O4A is expressed with TOT, T7AT, or both in N. benthamiana. In the absence of T7AT, no significant 6O4A depletion or product formation by TOT is observed. (e) MSMS fragmentation patterns of heterologously produced baccatin VI (11-Bz) in N. benthamiana compared to that of 11-Bz standard. MSMS fragmentations were generated using [M+Na]+ (m/z = 737.2788) as the precursor ion and fragmented with a collision energy of 30 eV
